Regulated entity: NF2
Type: protein
Organism: Homo sapiens
Identifier: P35240
Protein name: Merlin

Curated causal relations that act on it:
PPP1CB (Serine/threonine-protein phosphatase PP1-beta catalytic subunit) up-regulates NF2 by dephosphorylation at Ser518 (DTDMKRLsMEIEKEK).
  Evidence (PMID 18071304; Homo sapiens): When serine 518 is dephosphorylated by the myosin phosphatase mypt-1-pp1?, The tumor suppressor function of merlin is activated, inhibiting the ras signaling pathway and leading to growth arrest

PRKACA (cAMP-dependent protein kinase catalytic subunit alpha) up-regulates NF2 by phosphorylation at Ser10 (GAIASRMsFSSLKRK).
  Evidence (PMID 18071304; Homo sapiens): Merlin contains a c-terminal serine 518, which is phosphorylated both by p21-activated kinase (pak) and protein kinase a (pka) (shaw et al., 2001;kissil et al., 2002;xiao et al., 2002;alfthan et al., 2004). Phosphorylation at this site is predicted to result in a more open conformation incapable of inhibiting cell growth,

TNIK (TRAF2 and NCK-interacting protein kinase) up-regulates the activity of NF2 by phosphorylation at Thr272 (SYSDKEFtIKPLDKK), Ser315 (MRRRKADsLEVQQMK), Thr576 (GGSSKHNtIKKLTLQ), Ser13 (ASRMSFSsLKRKQPK).
  Evidence (PMID 33495197; Homo sapiens): Consistently with TNIK modulating Merlin, we also observed reduced YAP levels following TNIK knockdown in LK2 and NCI-H520 cells (Supplementary Fig. S7B). Using in vitro kinase assays followed by phosphopeptide mapping, and mass spectrometry analysis on Merlin isolated from cells co-expressing TNIK and Merlin, we determined that TNIK could phosphorylate Merlin at S13, T272, S315, and T576 (Fig. 4B, Supplementary Fig. S4D, and Supplementary Table S3).

NEDD4L (E3 ubiquitin-protein ligase NEDD4-like) up-regulates the activity of NF2 by ubiquitination at Lys396 (QITEEEAkLLAQKAA).
  Evidence (PMID 33058421; Homo sapiens): Merlin ubiquitination is mediated by the E3 ubiquitin ligase, NEDD4L, which requires a scaffold protein, AMOTL1, to approach Merlin. Several NF2-patient-derived Merlin mutations disrupt its binding to AMOTL1 and its regulation by the AMOTL1-NEDD4L apparatus. Lysine (K) 396 is the major ubiquitin conjugation residue. Disruption of Merlin ubiquitination by the K396R mutation or NEDD4L depletion diminishes its binding to Lats1 and inhibits Lats1 activation. These effects are also accompanied by loss of Merlin's anti-mitogenic and tumor suppressive properties. Thus, we propose that dephosphorylation and ubiquitination compose an intramolecular relay to activate Merlin functions in activating the Hippo pathway during growth control.

DCAF1 (DDB1- and CUL4-associated factor 1) destabilizes NF2 by binding.
  Evidence (PMID 18332868; Homo sapiens, HEK-293 cell): VprBP targets Merlin to the Roc1-Cul4A-DDB1 E3 ligase complex for degradation. In this study, we provide evidence to show that Merlin is regulated in a Roc1-Cullin4A-DDB1-dependent manner. Following serum stimulation, Merlin is recruited to the E3 ligase complex through a direct interaction with the WD40-containing adaptor protein VprBP. Loading of Merlin to the E3 ubiquitin ligase complex resulted in its polyubiquitination, and consequently its proteasome-mediated degradation.

PAK (protein family: PAK1, PAK2) down-regulates NF2 by phosphorylation.
  Evidence (PMID 18071304; Homo sapiens; inferred from 70% family members): Merlin contains a c-terminal serine 518, which is phosphorylated both by p21-activated kinase (pak) and protein kinase a (pka) (shaw et al., 2001;kissil et al., 2002;xiao et al., 2002;alfthan et al., 2004). Phosphorylation at this site is predicted to result in a more open conformation incapable of inhibiting cell growth,

PAK1 (Serine/threonine-protein kinase PAK 1) down-regulates NF2 by phosphorylation at Ser518 (DTDMKRLsMEIEKEK).
  Evidence (PMID 18071304; Homo sapiens): Merlin contains a c-terminal serine 518, which is phosphorylated both by p21-activated kinase (pak) and protein kinase a (pka) (shaw et al., 2001;kissil et al., 2002;xiao et al., 2002;alfthan et al., 2004). Phosphorylation at this site is predicted to result in a more open conformation incapable of inhibiting cell growth,

PAK2 (Serine/threonine-protein kinase PAK 2) down-regulates NF2 by phosphorylation at Ser518 (DTDMKRLsMEIEKEK).
  Evidence (PMID 18071304; Homo sapiens): Merlin contains a c-terminal serine 518, which is phosphorylated both by p21-activated kinase (pak) and protein kinase a (pka) (shaw et al., 2001;kissil et al., 2002;xiao et al., 2002;alfthan et al., 2004). Phosphorylation at this site is predicted to result in a more open conformation incapable of inhibiting cell growth,

PRKACA (cAMP-dependent protein kinase catalytic subunit alpha) down-regulates NF2 by phosphorylation at Ser518 (DTDMKRLsMEIEKEK).
  Evidence (PMID 18071304; Homo sapiens): Merlin localizes to the cell membrane where it links the actin cytoskeleton to membrane proteins.we identify a novel pka phosphorylation site, serine 10, in the n terminus of merlin. s10a reduces the amount of cellular f-actin and merlin s10d stabilizes f-actin filaments.

PRKCA (Protein kinase C alpha type) down-regulates the activity of NF2 by phosphorylation.
  Evidence (PMID 24481838; Homo sapiens): PKCα normally phosphorylates and inactivates NF2. PKCalpha normally phosphorylates and inactivates NF2.

Cullin4-RBX1-DDB1 (complex: RBX1, CUL4A, DDB1, CRBN) destabilizes NF2 by polyubiquitination.
  Evidence (PMID 18332868; Homo sapiens, HEK-293 cell): VprBP targets Merlin to the Roc1-Cul4A-DDB1 E3 ligase complex for degradation. In this study, we provide evidence to show that Merlin is regulated in a Roc1-Cullin4A-DDB1-dependent manner. Following serum stimulation, Merlin is recruited to the E3 ligase complex through a direct interaction with the WD40-containing adaptor protein VprBP. Loading of Merlin to the E3 ubiquitin ligase complex resulted in its polyubiquitination, and consequently its proteasome-mediated degradation.